GosR - Bifidobacteriaceae
Bifidobacteriaceae, RegPrecise 3

Biological process: Galactooligosaccharide utilization; Galactan utilization
Effector: Galactobiose
Regulator family: LacI
Regulator type: Transcription factor
Genomes: Bifidobacterium longum NCC2705 (2 genes); Bifidobacterium adolescentis ATCC 15703 (6 genes); Bifidobacterium bifidum NCIMB 41171 (3 genes); Bifidobacterium dentium Bd1 (5 genes); Bifidobacterium breve DSM 20213 (1 genes); Bifidobacterium angulatum DSM 20098 (3 genes)
Most common sites: TTGGTACACAGGTGTATCAT, TTGGTACACGGGTGTACCAA, TTGATACACCGGTTGACCAA, GTGGTACACAGCTGTACCGC, ATGCTACACCGGTGTACCAC, ATGGTACACCGGAAAACCTA

Regulated gene orthologs, most conserved first:
- gosB (Putative galactooligosaccharide ABC transporter, substrate-binding component): 3 of 6 genomes (BL0262, BDP_1911, BIFBRE_02223)
- bgaB (Beta-galactosidase (EC 3.2.1.23), GH42 family): 3 of 6 genomes (BAD_1401, BDP_1908, BIFANG_00156)
- galA (Arabinogalactan endo-beta-1,4-galactanase (EC 3.2.1.89)): 2 of 6 genomes (BL0257, BDP_2054)
- gosR (Predicted transcriptional regulator of galactan utilization, LacI family): 2 of 6 genomes (BAD_1400, BIFANG_00155)
- PF00248 (Aldo/keto reductase): 2 of 6 genomes (BbifN4_010100001422, BIFANG_00154)
- gosB2 (Putative galactooligosaccharide ABC transporter, sugar-binding protein): 1 of 6 genomes (BAD_1405)
- gosC2 (Putative galactooligosaccharide ABC transporter, permease protein 1): 1 of 6 genomes (BAD_1404)
- gosD2 (Putative galactooligosaccharide ABC transporter, permease protein 2): 1 of 6 genomes (BAD_1403)
- bgaB2 (Beta-galactosidase (EC 3.2.1.23)): 1 of 6 genomes (BAD_1402)
- gosC (Putative galactooligosaccharide ABC transporter, permease component 1): 1 of 6 genomes (BDP_1910)
- gosD (Putative galactooligosaccharide ABC transporter, permease component 2): 1 of 6 genomes (BDP_1909)
